Pathway figure: Genome Sequencing of the Perciform Fish Larimichthys crocea Provides Insights into Molecular and Genetic Mechanisms of Stress Adaptation
Paper: Genome Sequencing of the Perciform Fish Larimichthys crocea Provides Insights into Molecular and Genetic Mechanisms of Stress Adaptation. Jingqun Ao, et al. PLoS Genet. 2015 Apr;11(4):e1005118. PMC4383535, Fig 3
Possible Homo sapiens genes, matched automatically to the figure's text: ADM, TRA, TRH, ALDOA, PKM, HPT

Caption: Under hypoxia, the potential neuro-endocrine-immune/metabolism networks contribute to the regulation of moderate inflammation and the maintenance of energy balance. Hypoxia may inhibit the hypothalamic-pituitary-adrenal (HPA) axis and induce the expression of ET-1/ADM, and the latter then promote the expression of IL-6/TNF-α and form a positive feedback loop with them. On the other hand, the ET-1/ADM and IL-6/TNF-α may in turn activate the HPA axis, and the latter subsequently induces glucocorticoids and generates a negative feedback to inhibit ET-1/ADM and IL-6/TNF-α expression to reduce the inflammatory responses in brain. Therefore a HPA axis-ET-1/ADM-IL-6/TNF-α feedback regulatory loop is outlined here. Besides, both SOCS-1 and SOCS-3 may have complementary roles in down-regulating IL-6 and TNF-α, and both IL-6 and TNF-α have reciprocal functions to induce SOCS-1 and SOCS-3 expression, thus constituting a SOCS-1/3-dependent feedback regulation to modify cerebral inflammation. The hypothalamic-pituitary-thyroid (HPT) axis was inhibited in L. crocea brains during the early period of hypoxia, thus leading to a decrease in thyroid hormone (T3 and T4) production. Decrease of HPT axis-thyroid hormones subsequently may inhibit protein synthesis by the PI3K-Akt-mTOR-S6K signaling pathway, which contributes to the reduction in energy consumption during hypoxia stress. Meanwhile, down-regulation of HPT axis-thyroid hormones also represses the tricarboxylic acid (TCA) cycle and accelerates the anaerobic glycolytic pathway, which facilitates O2-independent ATP production under hypoxia. Therefore the HPT axis-mediated effects may play roles in response to hypoxia by reorganizing energy consumption and generation. Genes related to the neuro-endocrine system (orange), immunity (red), and metabolic system and protein synthesis (blue) are indicated. The outer border indicates the brain of L. crocea. The arrow represents promotion, and the interrupted line represents inhibition. Solid lines indicate direct relationships between genes. Dashed lines indicate that more than one step is involved in the process.
